Pathway figure: Therapeutic strategy for downregulation of excess inflammatory mucus to normal physiological mucus levels, using a small-molecule kinase inhibitor of MAPK13
Paper: Epithelial–Immune Cell Interactions for Drug Discovery in Chronic Obstructive Pulmonary Disease. Shamus P. Keeler, et al. Ann Am Thorac Soc. 2018 Dec;15(Suppl 4):S260-S265. PMC6321995, F2
Candidate Homo sapiens genes, from OCR of the figure and alias matching: CLCA1, MUC5AC, MAPK13, STAT6, APC

Caption: Therapeutic strategy for downregulation of excess inflammatory mucus to normal physiological mucus levels, using a small-molecule kinase inhibitor of MAPK13. Left box: Depiction of the formation of excess inflammatory mucus in airway disease based on IL-4 and/or IL-13 activation of the IL-13 receptor (IL-13R) with activation of STAT6 and MAPK13 that in turn drives expression of CLCA1, MUC5AC, and MAPK13 for subsequent packaging into mucin granules as APECs differentiate into airway mucous cells. Right box: Depiction of the formation of normal physiological levels of airway mucus when the same pathway is downregulated with a MAPK13 inhibitor. APEC = airway progenitor epithelial cell; CLCA1 = chloride channel accessory 1; MAPK13 = mitogen-activated protein kinase 13; MUC5AC = mucin 5AC; SMKI = small-molecule kinase inhibitor; STAT6 = signal transducer and activator of transcription 6. Adapted by permission from Reference .
